compound 8a [PMID: 35500474]
Type: synthetic organic

Targets:
1. poly(ADP-ribose) polymerase family member 10 [PARP10] (inhibitor, inhibition; pIC50 6.8; human; PMID 35500474)
2. poly(ADP-ribose) polymerase family member 15 [PARP15] (inhibitor, inhibition; pIC50 6.4; human; PMID 35500474)